C1c-C1c:*-*:C1c+C6a+N1a-C1c+C6a+N1b; N1a-N1b:*-C5a:C1c-C1c
KEGG reaction class RC01228 (atom-type changes at the reaction centre, the different atoms and the matched atoms)

## Substrate-product pairs
L-Valine / delta-(L-2-Aminoadipyl)-L-cysteinyl-D-valine

## Reactions
L-2-Aminoadipate + L-Valine + L-Cysteine + 3 ATP + H2O <=> delta-(L-2-Aminoadipyl)-L-cysteinyl-D-valine + 3 AMP + 3 Diphosphate (R04870)

## Pathways
Penicillin and cephalosporin biosynthesis (rn00311)
Metabolic pathways (rn01100)

## Orthologs
N-(5-amino-5-carboxypentanoyl)-L-cysteinyl-D-valine synthase [EC:6.3.2.26] (K12743)
